# MYC (MYC proto-oncogene, bHLH transcription factor) (part 1 of 2)

Organism: Homo sapiens
Source: CollecTRI
Content: signed transcription factor to target gene interactions collected from curated and text-mined resources

Activated targets (269):
- ADRB1: GEREDB, TFactS; PMID 12464932
- ADSL: Pavlidis2021; PMID 18628958
- AIMP2: TFactS; PMID 11085504
- APEX1: DoRothEA-A, HTRI, TFactS; PMID 11085504, 11983916, 12695333, 14519204
- AR: ExTRI, NTNU curated; PMID 10551783, 12742828, 18623111, 21541973
- ASS1: TRRUST; PMID 19934275
- ATIC: Pavlidis2021; PMID 18628958
- ATM: GEREDB; PMID 12746474, 17277230
- AURKA (aurora kinase A): ExTRI, GEREDB, NTNU curated; PMID 14744757, 20519624, 20682043, 20890087
- BBC3: DoRothEA-A, ExTRI, GEREDB, HTRI; PMID 12384701, 12695333, 19815507, 20145032, 21835778
- BCAT1: Pavlidis2021; PMID 1340466
- BCL2: DoRothEA-A, ExTRI, HTRI, TFactS, TRRUST; PMID 12695333, 16316993, 17404573, 18809243, 19201832, 19649202, 24167291, 8036017
- BCL2L11: ExTRI, GEREDB; PMID 16169462, 21899728
- BIRC5: ExTRI, GEREDB; PMID 17170079, 19287963, 19602047, 20508797
- BMI1: ExTRI, NTNU curated, TRRUST; PMID 17151361, 21856782, 23342141, 23601184
- BRCA1: ExTRI, TFactS; PMID 10375022, 11916966, 11983916, 12032322, 12646176, 19882681, 20940401, 21668996
- BUB1B: GEREDB; PMID 17297307
- C1QBP: TFactS; PMID 11983916
- CAD: ExTRI, TFactS, TRRUST; PMID 10567564, 10657901, 10931841, 11673469, 11983916, 12177005, 14519204, 17706770, 24771621, 7739536, 9111322, 9811896
- CBX3: DoRothEA-A, HTRI, TFactS; PMID 12747840
- CCNA2: ExTRI, GEREDB, SIGNOR, TFactS, TRRUST; PMID 10713672, 12835716, 12937171, 14519204, 14729654, 7608142, 8386381
- CCNB1: DoRothEA-A, GEREDB, HTRI, TFactS, TRRUST; PMID 11522645, 11983916, 12747840, 19470724
- CCNB2: ExTRI, NTNU curated; PMID 20857481
- CCND2: DoRothEA-A, ExTRI, SIGNOR, TFactS, TRRUST; PMID 10508165, 10956386, 11060032, 11264343, 11511535, 14519204, 14660677, 15988028, 20857481, 21790895, 7526316, 9339900
- CCNE1 (cyclin E1): ExTRI, GEREDB, SIGNOR, TFactS, TRRUST; PMID 11509615, 11983916, 14519204, 18802399, 20607601, 22583478, 9188852
- CCT3: TFactS; PMID 11983916
- CCT5: DoRothEA-A, HTRI, TFactS; PMID 12747840
- CCT6A: TFactS; PMID 11085504
- CD38: TRRUST; PMID 11519042
- CD4: ExTRI, GEREDB; PMID 11266125, 1321339
- CDC25A: DoRothEA-A, ExTRI, SIGNOR; PMID 10205150, 11154267, 15677471, 17671423, 8994810, 9371770
- CDC25C (cell division cycle 25C): DoRothEA-A, HTRI, TFactS, TRRUST; PMID 12747840, 22446629
- CDC34: TRRUST; PMID 21252116
- CDH1: ExTRI, GEREDB; PMID 10523846, 19176757, 23364919, 9632747
- CDK1: ExTRI, GEREDB, TFactS; PMID 11085504, 18802399, 2237430, 8065306
- CDK11B: TFactS; PMID 11983916
- CDK2: ExTRI, NTNU curated, TRRUST; PMID 12937171, 21384303, 8648097
- CDK4: DoRothEA-A, ExTRI, HTRI, IntAct, Pavlidis2021, SIGNOR, TFactS, TRRUST; PMID 10688915, 11983916, 12835716, 14519204, 15208653, 17728244, 18414489, 21384303, 22395148, 24951594
- CDK6: ExTRI, SIGNOR, TRRUST; PMID 12835716, 20682794, 22395148
- CHEK1: TRRUST; PMID 23269272
- CHEK2: TRRUST; PMID 23269272
- CHI3L1 (chitinase 3 like 1): GEREDB; PMID 17160890
- CKS2: TFactS; PMID 11085504
- CRYBG1: TFactS; PMID 11085504
- CTPS1: Pavlidis2021; PMID 18628958
- CUL1: ExTRI, SIGNOR; PMID 10970882, 12835716
- CXCL8: CytReg, ExTRI; PMID 21925595, 23722468
- CXCR4: ExTRI, GEREDB, NTNU curated, TRRUST; PMID 10229837, 11145693
- CYP2C9: GEREDB; PMID 16818632
- DDX18 (DEAD-box helicase 18): DoRothEA-A, HTRI, TFactS, TRRUST; PMID 12747840, 14519204, 8861962
- DDX5: TFactS; PMID 11085504
- DHODH: Pavlidis2021, SIGNOR; PMID 18628958
- DNAJB1: TFactS; PMID 11983916
- DPY30: DoRothEA-A, HTRI, TFactS; PMID 12747840
- E2F1: DoRothEA-A, ExTRI, HTRI, TFactS; PMID 12695333, 19603422
- E2F3: GEREDB, TFactS; PMID 10779353, 11511364
- EBNA1BP2: ExTRI, TRRUST; PMID 22169551, 24481446
- EEF2: TFactS; PMID 11085504
- EI24 (EI24 autophagy associated transmembrane protein): TFactS; PMID 11983916
- EIF3B: TFactS; PMID 11983916
- EIF3C: DoRothEA-A, HTRI, TFactS; PMID 12747840
- EIF4B: DoRothEA-A, HTRI, TFactS; PMID 12747840
- EIF4E: DoRothEA-A, ExTRI, HTRI, TFactS; PMID 12695333, 14519204, 15094771, 16112647, 18593934, 22456335, 24814906, 8756633
- EIF5: TFactS; PMID 11983916
- EMP1: ExTRI, NTNU curated; PMID 10207076
- ENDOU: TFactS; PMID 11085504
- ENO1: DoRothEA-A, HTRI, SIGNOR, TFactS; PMID 10823814, 11085504, 12695333, 1451920411085504, 1451920411983916
- EPRS1: TFactS; PMID 11983916
- EXOSC8: DoRothEA-A, HTRI, TFactS; PMID 12747840
- FAS: GEREDB; PMID 10323451
- FASLG (Fas ligand): ExTRI, TFactS, TRRUST; PMID 10734130, 11050389, 12655294, 14519204, 14563113, 15302589, 20101459, 20155283
- FASN: DoRothEA-A, HTRI, TFactS; PMID 12695333, 14519204
- FGF3: GEREDB; PMID 7784081
- FKBP4: TFactS; PMID 14519204
- FOS: ExTRI, GEREDB; PMID 12571228, 15681429, 2139817, 3102606, 7523372, 8909793
- FOXM1: DoRothEA-A, ExTRI, HTRI, TRRUST; PMID 12695333, 17341548, 18798339, 20658516
- FUT3: SIGNOR, TRRUST; PMID 22547830
- G6PC1: GEREDB; PMID 12480946
- GART: Pavlidis2021; PMID 18628958
- GATA4: ExTRI, TRRUST; PMID 23239811
- GLS: ExTRI, GEREDB, SIGNOR; PMID 19219026, 23979920
- GNL3: DoRothEA-A, HTRI, TFactS; PMID 12747840
- GPC3: ExTRI, NTNU curated; PMID 22706665
- H2AZ1: ExTRI, HTRI, TFactS; PMID 11085504, 12695333, 18414489, 22055461
- H6PD: TFactS; PMID 11085504
- HAS2: TFactS; PMID 11085504
- HDAC2: GEREDB, TRRUST; PMID 20697349
- HERC5 (HECT and RLD domain containing E3 ubiquitin protein ligase 5): TFactS; PMID 11983916
- HES1: ExTRI, GEREDB; PMID 19021144, 20388374
- HK2 (hexokinase 2): ExTRI, NTNU curated, SIGNOR; PMID 17785433
- HMGA1: GEREDB; PMID 19729480
- HMGN2: DoRothEA-A, HTRI, TFactS; PMID 11085504, 12695333
- HMOX1: DoRothEA-A, ExTRI, HTRI, NTNU curated; PMID 10600159, 12695333
- HNRNPA1: DoRothEA-A, HTRI, SIGNOR, TFactS, TRRUST; PMID 12695333, 12747840, 20010808
- HNRNPA2B1: DoRothEA-A, HTRI, SIGNOR, TFactS, TRRUST; PMID 12695333, 12747840, 20010808
- HNRNPD: ExTRI, TFactS; PMID 11983916, 23603392
- HSP90AA1: ExTRI, GEREDB, TFactS; PMID 11085504, 14724288, 20170530
- HSP90AA2P (heat shock protein 90 alpha family class A member 2, pseudogene): DoRothEA-A, ExTRI; PMID 12695333, 20170530
- HSP90AB1: TFactS; PMID 11983916
- HSPA1A: TFactS
- HSPA4: ExTRI, TFactS, TRRUST; PMID 10446203, 14519204, 1534087, 1562593
- HSPA8: DoRothEA-A, HTRI, TFactS; PMID 11983916, 12695333
- HSPA9: TFactS; PMID 11983916
- HSPD1: DoRothEA-A, ExTRI, GEREDB, HTRI, TFactS; PMID 11085504, 11983916, 12695333, 14519204, 19022255, 21995449
- HSPE1: DoRothEA-A, HTRI, TFactS; PMID 11983916, 12695333, 14519204
- HSPH1 (heat shock protein family H (Hsp110) member 1): TFactS; PMID 11983916
- ID1: ExTRI, NTNU curated; PMID 20388787
- ID2: DoRothEA-A, ExTRI, HTRI, NTNU curated, TRRUST; PMID 12447693, 12545167, 12695333, 12824180, 18437010, 18483244
- IGF2BP1: ExTRI, TRRUST; PMID 21252116, 21779431
- IMPDH1: Pavlidis2021, SIGNOR; PMID 18628958
- IMPDH2: Pavlidis2021, SIGNOR; PMID 18628958, 18677108
- IPO7: TRRUST; PMID 22284678
- IREB2: GOA; PMID 9924025
- KAT2B: ExTRI, TFactS; PMID 10500217, 11983916
- KRAS: ExTRI, TRRUST; PMID 10672043, 21252116, 22081066, 8076602
- LAT (linker for activation of T cells): ExTRI, NTNU curated; PMID 22736142
- LDHA: ExTRI, SIGNOR, TFactS, TRRUST; PMID 11085504, 11983916, 14519204, 16319523, 9192621, 9723176
- LDHB: TFactS; PMID 11983916
- LENEP: TFactS; PMID 11085504
- LTA4H: DoRothEA-A, HTRI, TFactS; PMID 12747840, 12808131
- MAD2L1: GEREDB; PMID 17297307
- MAP4K1 (mitogen-activated protein kinase kinase kinase kinase 1): ExTRI, NTNU curated; PMID 22801218
- MDM2: DoRothEA-A, ExTRI, GEREDB, HTRI, NTNU curated; PMID 10348347, 12695333, 15655352, 19649205
- METAP2: TFactS; PMID 11983916
- METTL1: DoRothEA-A, HTRI, TFactS; PMID 12747840
- MGST1: DoRothEA-A, HTRI, TFactS; PMID 11983916, 12695333, 14519204
- MIF: TFactS; PMID 11085504
- MIR17HG: ExTRI, GEREDB; PMID 19887617, 20639536
- MLXIPL: ExTRI, GEREDB; PMID 17341548
- MME: TRRUST; PMID 11519042
- MNT: ExTRI, TFactS; PMID 11983916, 19086036
- MSH2: TFactS; PMID 11983916, 12808131
- MTHFD1: DoRothEA-A, HTRI, TFactS; PMID 12747840, 12808131, 18414489
- MXD4: ExTRI, GEREDB; PMID 12418961, 16167342
- MYCT1: ExTRI, SIGNOR; PMID 11909865, 22672838
- NAP1L1: DoRothEA-A, HTRI, TFactS; PMID 12747840
- NBN: ExTRI, NTNU curated; PMID 12637527
- NDUFAF2: GEREDB; PMID 15774466
- NFE2L2 (NFE2 like bZIP transcription factor 2): SIGNOR; PMID 29731393
- NME1: DoRothEA-A, ExTRI, GEREDB, HTRI, Pavlidis2021, TFactS; PMID 11960382, 11983916, 12695333, 14519204, 16440314, 18414489, 18628958
- NME2 (NME/NM23 nucleoside diphosphate kinase 2): DoRothEA-A, ExTRI, GEREDB, TFactS; PMID 11960382, 14519204, 15530864, 18414489, 19435876
- NOL7 (nucleolar protein 7): DoRothEA-A, HTRI, TRRUST; PMID 20206243
- NOP16: ExTRI, NTNU curated, Pavlidis2021; PMID 18373870, 24835310
- NOP56: TFactS; PMID 11983916
- NPM1 (nucleophosmin 1): ExTRI, NTNU curated, TFactS; PMID 11085504, 11983916, 14519204, 15589822, 16857742, 23271972
- NUCLEOLIN: DoRothEA-A, ExTRI, HTRI, IntAct, TFactS; PMID 10606642, 11983916, 12695333, 14519204, 24951594, 25018006
- NUP155: DoRothEA-A, HTRI, TFactS; PMID 12747840, 18414489
- NUTF2: TFactS; PMID 11983916
- ODC1: DoRothEA-A, ExTRI, GEREDB, HTRI, IntAct, NTNU curated, TFactS, TRRUST; PMID 10380878, 10581008, 11050389, 11306486, 11331080, 12435808, 12565711, 14519204, 15519656, 15843384, 16439861, 16706751 and 24 more
- PAICS: DoRothEA-A, HTRI, Pavlidis2021; PMID 12695333, 18628958
- PARP1: DoRothEA-A, ExTRI, HTRI, NTNU curated; PMID 12695333, 23277454
- PAX3 (paired box 3): ExTRI, GEREDB, NTNU curated; PMID 12095979
- PCNA: ExTRI, TFactS, TRRUST; PMID 11085504, 1280813111085504, 18358094, 18809243, 22911891, 7597041
- PDCD10: Pavlidis2021; PMID 19442737
- PDGFA: ExTRI, GEREDB; PMID 1755845
- PFAS: Pavlidis2021; PMID 18628958
- PFKM: SIGNOR, TFactS; PMID 10823814, 11983916
- PHB1: DoRothEA-A, HTRI, TFactS; PMID 11983916, 12695333
- PIAS1: TFactS; PMID 11983916
- PIGR (polymeric immunoglobulin receptor): ExTRI, NTNU curated; PMID 14644095
- PKLR: ExTRI, NTNU curated; PMID 17341548, 20382893, 9699482
- PMAIP1: ExTRI, NTNU curated, TFactS, TRRUST; PMID 18042711, 22216287
- POLE3: DoRothEA-A, ExTRI, HTRI, TFactS; PMID 12747840, 16403426
- POLR2F: TFactS; PMID 11983916
- PPAT: DoRothEA-A, HTRI, Pavlidis2021, SIGNOR, TFactS; PMID 12695333, 14519204, 18628958
- PPID: DoRothEA-A, HTRI, TFactS; PMID 11085504, 12695333
- PPIF: TFactS; PMID 11983916
- PRDX3: DoRothEA-A, ExTRI, GEREDB, TRRUST; PMID 12011429, 19408305
- PRPS2: SIGNOR; PMID 18677108
- PSMG1: DoRothEA-A, HTRI, TFactS; PMID 12747840
- PTBP1 (polypyrimidine tract binding protein 1): SIGNOR, TRRUST; PMID 20010808
- PTMA: DoRothEA-A, ExTRI, GEREDB, HTRI, TFactS; PMID 10380878, 12695333, 1378271, 15840017, 17372028, 8196628, 8378090, 8524267, 9185588, 9365169
- RAD51: DoRothEA-A, ExTRI, GEREDB, HTRI, Pavlidis2021; PMID 12747840, 20940401
- RAN (RAN, member RAS oncogene family): ExTRI, TFactS; PMID 11085504, 23468463
- RANBP1: TFactS; PMID 11085504
- RBP1: TFactS; PMID 11085504
- RCC1: DoRothEA-A, ExTRI, HTRI, TFactS, TRRUST; PMID 12695333, 14519204, 9178906, 9792927
- RFC2 (replication factor C subunit 2): DoRothEA-A, HTRI, TFactS; PMID 12747840
- RHOA: ExTRI, NTNU curated, Pavlidis2021; PMID 20383141, 22159222, 22235332
- RHOB: TFactS; PMID 11085504
- RIOX2: ExTRI, NTNU curated; PMID 12091391
- RPL10: DoRothEA-A, HTRI, TFactS; PMID 11085504, 12695333
- RPL12: TFactS; PMID 11085504
- RPL13: TFactS; PMID 11085504
- RPL19: DoRothEA-A, HTRI, TFactS; PMID 11085504, 12695333
- RPL21: GEREDB, TFactS; PMID 11085504, 16770008
- RPL22: DoRothEA-A, HTRI, TFactS; PMID 11085504, 12695333
- RPL23: TFactS; PMID 11085504, 14519204
- RPL26: DoRothEA-A, HTRI, TFactS; PMID 11085504, 12747840
- RPL27: DoRothEA-A, HTRI, TFactS; PMID 11085504, 12747840
- RPL3: DoRothEA-A, HTRI, TFactS; PMID 11983916, 12747840, 14519204
- RPL30: TFactS; PMID 11085504
- RPL32: TFactS; PMID 11085504, 11983916
- RPL35 (ribosomal protein L35): TFactS; PMID 11085504
- RPL36A: TFactS; PMID 11085504
- RPL41: TFactS; PMID 11085504
- RPL5: TFactS; PMID 11085504
- RPL6: TFactS; PMID 11085504, 14519204
- RPL7: TFactS; PMID 11085504
- RPL9P7: TFactS; PMID 11085504
- RPLP1 (ribosomal protein lateral stalk subunit P1): TFactS; PMID 11085504
- RPS12 (ribosomal protein S12): TFactS; PMID 11085504
- RPS13: TFactS; PMID 11085504, 12808131
- RPS15A: TFactS; PMID 11085504, 14519204
- RPS16: DoRothEA-A, HTRI, TFactS; PMID 11085504, 12747840
- RPS18: TFactS; PMID 11085504
- RPS19: DoRothEA-A, HTRI, TFactS; PMID 11085504, 12695333, 1280813
- RPS20: TFactS; PMID 11085504, 12808131
- RPS23: TFactS; PMID 11085504
- RPS7 (ribosomal protein S7): TFactS; PMID 11085504
- RPS9: TFactS; PMID 11085504
- RUVBL2: TFactS; PMID 11983916
- SCARB1: TFactS; PMID 11983916
- SERPINI1: Pavlidis2021; PMID 19442737
- SGK1: GEREDB; PMID 20861224
- SHMT1: DoRothEA-A, SIGNOR, TRRUST; PMID 12138190, 18628958
- SHMT2: SIGNOR; PMID 18628958
- SIRT2 (sirtuin 2): ExTRI, SIGNOR; PMID 23175188
- SLC25A3: DoRothEA-A, HTRI, TFactS; PMID 12747840
- SLC25A4: TFactS; PMID 11085504
- SLC2A1: GEREDB, SIGNOR; PMID 10823814
- SMN2: DoRothEA-A, HTRI, TFactS; PMID 12747840
- SNAI1: Pavlidis2021; PMID 18978814
- SNRPB: DoRothEA-A, HTRI, TFactS; PMID 12747840
- SNRPD3 (small nuclear ribonucleoprotein D3 polypeptide): TFactS; PMID 11085504
- SRM: DoRothEA-A, ExTRI, HTRI, TFactS; PMID 11085504, 11983916, 12695333, 14519204, 20103729
- SRSF1: DoRothEA-A, ExTRI, HTRI, TFactS, TRRUST; PMID 12747840, 18414489, 22545246, 23935626
- SRSF2: TFactS; PMID 11085504
- ST3GAL1: SIGNOR, TRRUST; PMID 22547830
- ST3GAL3: SIGNOR, TRRUST; PMID 22547830
- ST3GAL4: SIGNOR, TRRUST; PMID 22547830
- STING1: Pavlidis2021; PMID 27835584
- SUMO2: TFactS; PMID 11085504
- SURF1 (SURF1 cytochrome c oxidase assembly factor): ExTRI, NTNU curated, SIGNOR, TRRUST; PMID 10858544
- SURF2: TRRUST; PMID 10858544
- TAF4B: ExTRI, GEREDB; PMID 19020761
- TBX3: Pavlidis2021; PMID 26266831
- TCF3: GEREDB; PMID 19881537
- TERT: DoRothEA-A, ExTRI, HTRI, NTNU curated, Pavlidis2021, TFactS, TRRUST; PMID 10022128, 10491298, 10606235, 10637317, 10723141, 10786671, 10914736, 11274400, 11279234, 11287602, 11435602, 11606399 and 62 more
- TFAP4 (transcription factor AP-4): TRRUST; PMID 19270520
- TFRC: DoRothEA-A, ExTRI, GEREDB, HTRI, TFactS, TRRUST; PMID 12695333, 14519204, 16466700, 20631077, 3302722
- TGFB2: DoRothEA-A, GEREDB, HTRI; PMID 12695333, 9196027
- THRAP3 (thyroid hormone receptor associated protein 3): DoRothEA-A, HTRI, TFactS; PMID 12747840, 12808131
- TLE4: TFactS; PMID 11085504
- TNFRSF10B: TRRUST; PMID 15144957
- TNFSF11 (TNF superfamily member 11): ExTRI, NTNU curated; PMID 22330139
- TP53: ExTRI, GOA, Pavlidis2021, TFactS, TRRUST; PMID 10348347, 10656696, 10962037, 11781835, 11789587, 14519204, 15780936, 16112647, 16557594, 19086036, 19882681, 7969121 and 2 more
- TP73: TRRUST; PMID 11115495
- TRAK1: TFactS; PMID 11085504
- TRAP1: TFactS; PMID 11983916
- TSC22D3: ExTRI, NTNU curated; PMID 22792400
- TSPO: TFactS; PMID 11983916
- TYMS: DoRothEA-A, HTRI, SIGNOR, TFactS; PMID 12747840, 18677108
- UBE2C: DoRothEA-A, HTRI, TFactS, TRRUST; PMID 12747840, 22170434
- UBE2S: TFactS; PMID 11085504
- UBTF: SIGNOR; PMID 15282543
- UCN2 (urocortin 2): TFactS; PMID 11085504
- UNG: TFactS; PMID 9490791
- USP22: SIGNOR; PMID 26049753
- UXT (ubiquitously expressed prefoldin like chaperone): DoRothEA-A, HTRI, TFactS; PMID 12747840
- VAV1 (vav guanine nucleotide exchange factor 1): GEREDB; PMID 15782131
- VCAM1: GEREDB; PMID 10528192, 11318876
- VEGFA: ExTRI, SIGNOR, TRRUST; PMID 12368264, 17785433, 18809243, 19147754, 19398483, 19738061, 22002305, 23028984
- WRN: DoRothEA-A, GEREDB, TRRUST; PMID 12842909
- XPO1: TRRUST; PMID 22284678
- YBX1 (Y-box binding protein 1): ExTRI, NTNU curated; PMID 12080043
- YBX2: ExTRI, NTNU curated; PMID 16624424
- YBX3: DoRothEA-A, HTRI, TFactS; PMID 12747840
- YWHAE: TFactS; PMID 11983916

Repressed targets (84):
- ABI2 (abl interactor 2): TFactS; PMID 11085504
- ACSL4 (acyl-CoA synthetase long chain family member 4): TFactS; PMID 11085504
- ALB (albumin): ExTRI, NTNU curated; PMID 17006931, 8076602
- ALDH9A1 (aldehyde dehydrogenase 9 family member A1): DoRothEA-A, HTRI, TFactS; PMID 12747840
- BCL2L1 (BCL2 like 1): ExTRI, GEREDB; PMID 14517295, 16316993, 17331788, 18802399
- BRD2 (bromodomain containing 2): TFactS; PMID 11085504
- BRD7 (bromodomain containing 7): DoRothEA-A, ExTRI, GEREDB, HTRI, TRRUST; PMID 19111069
- CASP8 (caspase 8): DoRothEA-A, GEREDB, HTRI; PMID 12695333, 15367674
- CAST (calpastatin): GEREDB; PMID 18544539
- CAV1 (caveolin 1): ExTRI, GEREDB, Pavlidis2021; PMID 10918582, 11258956, 18444242
- CD33 (CD33 molecule): TRRUST; PMID 19259613
- CDH2 (cadherin 2): GEREDB; PMID 15545632
- CDKN1A (cyclin dependent kinase inhibitor 1A): DoRothEA-A, ExTRI, HTRI, NTNU curated, SIGNOR, TFactS, TRRUST; PMID 10319992, 10920185, 11274368, 12384701, 12408820, 12408868, 12545156, 12553001, 12565816, 12748190, 12835716, 14519204 and 27 more
- CDKN1B (cyclin dependent kinase inhibitor 1B): ExTRI, GEREDB, IntAct, SIGNOR; PMID 10970882, 11060032, 11221849, 11313917, 12393444, 12937171, 14729654, 15100294, 15507530, 18356167, 18393360, 18838534 and 10 more
- CDKN2B (cyclin dependent kinase inhibitor 2B): ExTRI, SIGNOR, TFactS; PMID 11283613, 11804592, 12244100, 12565816, 12835716, 14519204, 19164764, 19201832, 22610535, 23722468, 24618291
- CEBPA (CCAAT enhancer binding protein alpha): DoRothEA-A, ExTRI, GEREDB, HTRI, NTNU curated, TFactS, TRRUST; PMID 12695333, 15681429, 15867211, 17082780, 19259613, 20097210, 7556187, 8076602
- CEBPD (CCAAT enhancer binding protein delta): ExTRI, GEREDB; PMID 17471507, 20426839, 21143913
- CEBPE (CCAAT enhancer binding protein epsilon): GEREDB; PMID 11493431
- CFLAR (CASP8 and FADD like apoptosis regulator): ExTRI, GEREDB, TRRUST; PMID 11896589, 15367674, 20348907, 22266862
- CPD (carboxypeptidase D): TFactS; PMID 11085504
- CSDE1 (cold shock domain containing E1): DoRothEA-A, HTRI, TFactS; PMID 12747840
- DDIT3 (DNA damage inducible transcript 3): ExTRI, HTRI, NTNU curated; PMID 15021909, 18483244
- DKK1 (dickkopf Wnt signaling pathway inhibitor 1): ExTRI, SIGNOR, TRRUST; PMID 17485441, 17964517, 20697356
- DLEU1 (deleted in lymphocytic leukemia 1): DoRothEA-A, HTRI, TFactS; PMID 12747840, 12808131
- DPP4 (dipeptidyl peptidase 4): ExTRI, NTNU curated; PMID 21284881
- DUSP1 (dual specificity phosphatase 1): TFactS; PMID 14519204
- EIF4EBP1 (eukaryotic translation initiation factor 4E binding protein 1): ExTRI, GEREDB; PMID 19773438
- ERBB2 (erb-b2 receptor tyrosine kinase 2): ExTRI, GEREDB; PMID 20716114, 20920219, 21627565, 23421821, 7906953
- FN1 (fibronectin 1): ExTRI, NTNU curated, TFactS; PMID 10421838, 11896591, 14519204, 8376401
- FTH1 (ferritin heavy chain 1): ExTRI, GEREDB, GOA; PMID 12110671, 9924025
- GADD45A (growth arrest and DNA damage inducible alpha): DoRothEA-A, ExTRI, HTRI, NTNU curated, TFactS; PMID 10913183, 14519204, 15021909, 15721278, 21835778, 9190899, 9811446
- GAS1 (growth arrest specific 1): ExTRI, GEREDB; PMID 9371770
- GATA1 (GATA binding protein 1): TRRUST; PMID 18838534
- GCN1 (GCN1 activator of EIF2AK4): TFactS; PMID 11085504
- GM2A (ganglioside GM2 activator): TFactS; PMID 11085504
- GTF2H2 (general transcription factor IIH subunit 2): DoRothEA-A, HTRI, TFactS; PMID 12747840
- HECTD4 (HECT domain E3 ubiquitin protein ligase 4): SIGNOR; PMID 32814769
- HIF1A (hypoxia inducible factor 1 subunit alpha): DoRothEA-A, ExTRI, HTRI, NTNU curated; PMID 12695333, 18632605
- HLA-B (major histocompatibility complex, class I, B): ExTRI, GEREDB, NTNU curated, SIGNOR, TRRUST; PMID 1396976, 8206526, 8530149, 9839551
- HNRNPH1 (heterogeneous nuclear ribonucleoprotein H1): TFactS; PMID 11085504
- IER3 (immediate early response 3): DoRothEA-A, ExTRI, HTRI, NTNU curated, TRRUST; PMID 12360408
- IFNA1 (interferon alpha 1): TRRUST; PMID 16270532
- IGF2 (insulin like growth factor 2): ExTRI, GEREDB; PMID 15355996, 16707459
- IMPACT (impact RWD domain protein): TFactS; PMID 11085504
- INTS7 (integrator complex subunit 7): TFactS; PMID 18213392
- ITGA6 (integrin subunit alpha 6): DoRothEA-A, GEREDB, HTRI; PMID 11318876, 12695333
- ITGA7 (integrin subunit alpha 7): SIGNOR; PMID 14525975
- ITGB1 (integrin subunit beta 1): DoRothEA-A, ExTRI, GEREDB, HTRI, NTNU curated; PMID 11381265, 12695333, 16878156
- JUNB (JunB proto-oncogene, AP-1 transcription factor subunit): DoRothEA-A, ExTRI, HTRI, TRRUST; PMID 12695333, 18414489, 18838534, 2123531, 7775604
- KLF7 (KLF transcription factor 7): TFactS; PMID 11085504
- LAMP1 (lysosome associated membrane protein 1): TFactS; PMID 11085504
- MAP3K1 (mitogen-activated protein kinase kinase kinase 1): TFactS; PMID 11085504
- MAPK3 (mitogen-activated protein kinase 3): TFactS; PMID 11085504
- MGMT (O-6-methylguanine-DNA methyltransferase): ExTRI, NTNU curated; PMID 23715499
- MSN (moesin): DoRothEA-A, HTRI, TFactS; PMID 11085504, 12695333
- MST1 (macrophage stimulating 1): DoRothEA-A, HTRI, TRRUST; PMID 12695333, 24499724
- MT1F (metallothionein 1F): GEREDB; PMID 3678827
- MYC (MYC proto-oncogene, bHLH transcription factor): ExTRI, HTRI, TFactS; PMID 10467407, 10606235, 10625678, 10657901, 10672043, 10681589, 10684947, 10835425, 10931834, 10945639, 11009078, 11085504 and 144 more
- MYCBP2 (MYC binding protein 2): SIGNOR; PMID 32814769
- MYOD1 (myogenic differentiation 1): ExTRI, GEREDB; PMID 12101422, 1850105, 19723804, 7970710
- NCAM1 (neural cell adhesion molecule 1): TFactS; PMID 11085504
- NDRG1 (N-myc downstream regulated 1): ExTRI, GEREDB, NTNU curated, TRRUST; PMID 10381566, 11936845, 18455888, 21976667
- NDRG2 (NDRG family member 2): ExTRI, NTNU curated; PMID 17050536, 18455888
- NFE2 (nuclear factor, erythroid 2): TRRUST; PMID 18838534
- NUCB1 (nucleobindin 1): TFactS; PMID 11085504
- PAM (peptidylglycine alpha-amidating monooxygenase): TFactS; PMID 11085504
- PDGFRB (platelet derived growth factor receptor beta): ExTRI, NTNU curated; PMID 15226411, 18697203
- PEX19 (peroxisomal biogenesis factor 19): TFactS; PMID 11085504
- PMS2 (PMS1 homolog 2, mismatch repair system component): GEREDB; PMID 12746474
- PPP2R2B (protein phosphatase 2 regulatory subunit Bbeta): TFactS; PMID 11085504
- PRODH (proline dehydrogenase 1): SIGNOR, TRRUST; PMID 22615405
- PTPA (protein phosphatase 2 phosphatase activator): DoRothEA-A, HTRI, TFactS; PMID 12747840
- RARB (retinoic acid receptor beta): DoRothEA-A, HTRI, TFactS; PMID 11085504, 12695333
- SFRP1 (secreted frizzled related protein 1): ExTRI, SIGNOR, TRRUST; PMID 17485441, 20697356
- SLC11A1 (solute carrier family 11 member 1): ExTRI, GEREDB; PMID 12110671, 12196193, 15506972
- SP3 (Sp3 transcription factor): TFactS; PMID 11085504, 18342022
- THBS1 (thrombospondin 1): ExTRI, TFactS; PMID 10871348, 14519204, 18583030, 20876797
- TMEFF2 (transmembrane protein with EGF like and two follistatin like domains 2): ExTRI, GEREDB; PMID 12729735
